Pathway figure: Allergen-dependent and -independent pathways and mast cell-mediated and basophil-mediated sub-pathways in the murine immune system
Paper: Current understanding of allergic transfusion reactions: incidence, pathogenesis, laboratory tests, prevention and treatment. Fumiya Hirayama. Br J Haematol. 2013 Feb;160(4):434-444. PMC3594969, F1

Caption: Allergen-dependent and -independent pathways and mast cell-mediated and basophil-mediated sub-pathways in the murine immune system. The allergen-dependent pathway is triggered when allergens bind to antibodies that are bound by FcRs expressed on mast cells and basophils. Subsequently, activated mast cells and basophils release chemical mediators. The allergen-independent pathway is triggered when biological response modifiers (BRMs) bind to their respective receptors expressed on mast cells and basophils, which results in the activation of these cells. In the allergen-dependent mast cell-mediated sub-pathway, IgE and FcεR come into play and histamine is released. In contrast, in the allergen-dependent basophil-mediated sub-pathway, IgG and FcγRs come into play and platelet-activating factor (PAF) is released. Neutrophils and monocytes are reported to be other key players in allergy. IgG and FcγRs are involved and PAF is released.
